Schematic diagram showing the mucins role in cancer stemness and chemoresistance
Mucins Reprogram Stemness, Metabolism and Promote Chemoresistance During Cancer Progression. Saravanakumar Marimuthu, et al. Cancer Metastasis Rev. ;40(2):575-588. PMC9635594, F1

MUC1-C promotes the activation of PI3K/Akt phosphorylation and the regulation of stemness genes such as Nanog, Oct3/4, Sox2, CXCR, and ALDH1, which are responsible for chemoresistance in lung cancer cells. This leads to MUC1-C mediated PTX resistance. The nuclear translocation of MUC1 stimulates chemotherapy resistance via the upregulation of ABCB1 in an EGFR-dependent manner. MUC1 provides the resistance to drugs (PTX) by directly regulating ABCC1, ABCB1 gene expression, dependent on the PI3K/Akt pathway. Moreover, the stimulation of PI3K/Akt pathway by MUC1-Cter, in turn, increases the expression of MUC1. The MUC4/NF-κB pathway downregulates the expression of the hCNT1 transporter and regulates the apoptotic proteins Bax and Bcl-xL; thus, it aids the pancreatic cancer cells in resisting gemcitabine. Similarly, MUC4 also activates NF-κB through the ERK1/2 and JNK pathways. MUC4 alters the stability of Her2 protein, and auranofin downregulates the Her2 protein. When the expression of MUC4 is attenuated, it aids auranofin in promoting FOXO3 translocation from the cytoplasm into the nucleus to regulate the pro-apoptotic and anti-apoptotic proteins. The upregulation of the secretory mucin MUC5AC provides resistance to 5-FU via upregulation of β-catenin, CD44, and Lgr5 and down-regulation of p53 and p21 in colorectal cancer. MUC13/NFkB signaling pathway promotes drug resistance and prevents apoptosis by stimulating the anti-apoptotic proteins, Bcl-xL, Survivin in sorafenib, or sunitinib treated renal cancer cells. MUC16/JAK2/STAT3/TSPYL5 signaling axis downregulates p53, which leads to chemoresistance (cisplatin and gemcitabine) in lung cancer cells. Ectopic expression of MUC16-Cter confers CSC phenotype via the Activation of JAK2, which phosphorylates histone-3 and upregulates stemness-specific genes like LMO2, NANOG, and ALDH activity in pancreatic cancer cells. Abbreviations of mucin mediated signaling pathways, their downstream target genes associated with chemoresistance, and anti-apoptosis upregulated genes are indicated in red-colored arrow and downregulated genes using the green colored arrow. Aldehyde Dehydrogenase (ALDH); ATP-Binding Cassette Subfamily C Member 1 (ABCB1); ATP-Binding Cassette Subfamily C Member 1(ABCC1); Epidermal Growth Factor Receptor (EGFR); Forkhead Box O-3 (FOXO3); Human Concentrative Nucleoside Transporter (hCNT1); Leucine-Rich Repeat-Containing G-protein Coupled Receptor 5 (Lgr5); LIM Domain Only 2 (LIMO2); Low-Density Lipoprotein Receptor Protein 6 (LRP6); Paclitaxel (PTX); 5-Fluorouracil (5FU).

Text mining of the figure suggests these Homo sapiens genes: MUC1, NANOG, SOX2, CXCR4, EGFR, ABCB1, FOXO3, MUC4, BAX, BCL2, LRP6, CTNNB1, LGR5, CD44, MUC5AC, MUC13, MUC16, JAK2, STAT3, TSPYL5, LMO2
